RHEA:56312: diphosphoinositol-polyphosphate diphosphatase

Enzyme classification: EC 3.6.1.52, diphosphoinositol-polyphosphate diphosphatase
Equation: 3,5-bis(diphospho)-1D-myo-inositol 1,2,4,6-tetrakisphosphate + H2O = 3-diphospho-1D-myo-inositol 1,2,4,5,6-pentakisphosphate + phosphate + 2 H(+)
Left side:
- 3,5-bis(diphospho)-1D-myo-inositol 1,2,4,6-tetrakisphosphate [3,5-bis(diphospho)-1D-myo-inositol 1,2,4,6-tetrakisphosphate(13−)]: CHEBI:140372; formula C6H7O30P8, charge -13; SMILES O=P([O-])([O-])O[C@H]1[C@H](OP(=O)([O-])[O-])[C@@H](OP(=O)([O-])OP(=O)([O-])[O-])[C@H](OP(=O)([O-])[O-])[C@@H](OP(=O)([O-])OP(=O)([O-])O)[C@H]1OP(=O)([O-])[O-]
- H2O [water]: CHEBI:15377; formula H2O, charge 0; SMILES O
Right side:
- 3-diphospho-1D-myo-inositol 1,2,4,5,6-pentakisphosphate [3-diphospho-1D-myo-inositol 1,2,4,5,6-pentakisphosphate(13−)]: CHEBI:140374; formula C6H6O27P7, charge -13; SMILES O=P([O-])([O-])O[C@@H]1[C@@H](OP(=O)([O-])[O-])[C@H](OP(=O)([O-])[O-])[C@@H](OP(=O)([O-])OP(=O)([O-])[O-])[C@@H](OP(=O)([O-])[O-])[C@H]1OP(=O)([O-])[O-]
- phosphate [hydrogenphosphate]: CHEBI:43474; formula HO4P, charge -2; SMILES O=P([O-])([O-])O
- 2 x H(+) [hydron]: CHEBI:15378; formula H, charge 1; SMILES [H+]
Reaction SMILES (left to right): O=P([O-])([O-])O[C@H]1[C@H](OP(=O)([O-])[O-])[C@@H](OP(=O)([O-])OP(=O)([O-])[O-])[C@H](OP(=O)([O-])[O-])[C@@H](OP(=O)([O-])OP(=O)([O-])O)[C@H]1OP(=O)([O-])[O-].[H]O[H]>>O=P([O-])([O-])O[C@@H]1[C@@H](OP(=O)([O-])[O-])[C@H](OP(=O)([O-])[O-])[C@@H](OP(=O)([O-])OP(=O)([O-])[O-])[C@@H](OP(=O)([O-])[O-])[C@H]1OP(=O)([O-])[O-].O=P([O-])([O-])O.[H+].[H+]
Status: approved, chemically balanced.
Gene Ontology function: GO:0052848 inositol-3,5-bisdiphosphate-2,3,4,6-tetrakisphosphate 5-diphosphatase activity
Cross-references: MetaCyc RXN-10976; Reactome R-HSA-2023973.3

Enzymes curated in Swiss-Prot (16 proteins, 8 organisms):
- Arabidopsis thaliana (Mouse-ear cress): DSP3, Inositol diphosphatase DSP3 (Q681Z2; physiological direction left-to-right; experimental; PMID:35640071); DSP2, Inositol diphosphatase DSP2 (Q84MD6; physiological direction left-to-right; experimental; PMID:35640071); DSP4, Inositol diphosphatase DSP4 (Q940L5; physiological direction left-to-right; experimental; PMID:35640071); DSP5, Inositol diphosphatase DSP5 (Q9FFD7; physiological direction left-to-right; experimental; PMID:35640071); DSP1, Inositol diphosphatase DSP1 (Q9ZVN4; physiological direction left-to-right; experimental; PMID:35640071)
- Homo sapiens (Human): NUDT3, Diphosphoinositol polyphosphate phosphohydrolase 1 (O95989; experimental; PMID:10585413, PMID:12370170, PMID:34788624, PMID:9822604); NUDT4, Diphosphoinositol polyphosphate phosphohydrolase 2 (Q9NZJ9; physiological direction left-to-right; experimental; PMID:10777568)
- Rattus norvegicus (Rat): Nudt3, Diphosphoinositol polyphosphate phosphohydrolase 1 (Q566C7; experimental; PMID:9822604); Nudt4, Diphosphoinositol polyphosphate phosphohydrolase 2 (Q99MY2; physiological direction left-to-right; by similarity)
- Saccharomyces cerevisiae (strain ATCC 204508 / S288c) (Baker's yeast): SIW14, Inositol diphosphatase SIW14 (P53965; physiological direction left-to-right; experimental; PMID:29540476, PMID:35640071)
- Bos taurus (Bovine): NUDT3, Diphosphoinositol polyphosphate phosphohydrolase 1 (A2VE79; by similarity)
- Mus musculus (Mouse): Nudt4, Diphosphoinositol polyphosphate phosphohydrolase 2 (Q8R2U6; physiological direction left-to-right; by similarity); Nudt3, Diphosphoinositol polyphosphate phosphohydrolase 1 (Q9JI46; by similarity)
- Oryza sativa subsp. japonica (Rice): DSP2, Inositol diphosphatase DSP2 (Q0DX67; physiological direction left-to-right; by similarity); DSP1, Inositol diphosphatase DSP1 (Q6K461; physiological direction left-to-right; by similarity)
- Pongo abelii (Sumatran orangutan) (Pongo pygmaeus abelii): NUDT4, Diphosphoinositol polyphosphate phosphohydrolase 2 (Q5RAF0; physiological direction left-to-right; by similarity)

Literature: PMID:9822604, PMID:35640071, PMID:29540476
